ZNF281 (Homo sapiens): relations recorded in PhosphoSitePlus

ZNF281 has its phosphorylation controlled by GSK3B [PMID 21712546, 29179460].